AMHR2/BMPR2 (AMH and BMP receptors type 2)
Signalling relations curated in SPIKE. Organism: Homo sapiens.

Family with members: AMHR2, BMPR2